GADD45GIP1: innate immunity interactions
Curated in InnateDB. Organism: Homo sapiens.

- APP interacts with GADD45GIP1 (physical association). protein array, PMID 21832049
- IKBKG interacts with GADD45GIP1 (physical association). protein array, PMID 20098747